Relations of Homo sapiens LINC03016 in Comparative Toxicogenomics Database, through Pathway Commons

LINC03016 is affected by perfluorooctanoic acid [PMID 36326898].